Data on one enzyme class from the literature (BRENDA)
Reaction: 4,5-Dihydroxyphthalate = 3,4-dihydroxybenzoate + CO2
Natural substrates and products in Comamonas testosteroni: 4,5-Dihydroxyphthalate -> ? (induced by phthalate) [Nakazawa 1977]
Substrates and products in Comamonas testosteroni: 4,5-Dihydroxyphthalate -> 3,4-Dihydroxybenzoate + CO2 [Taylor 1983, Nakazawa 1978, Nakazawa 1977]; 4-Hydroxyphthalate -> 3-Hydroxybenzoate [Nakazawa 1978]
Inhibitors (-) in Comamonas testosteroni: 5,5'-dithiobis(2-nitrobenzoate) [Taylor 1983]; 2,4,6-Trinitrobenzene sulfonate (inhibition is partially prevented by 4,5-dihydroxyphthalate or 4-hydroxyphthalate, 1 mM) [Nakazawa 1978]; 3-hydroxybenzoate [Nakazawa 1978]; 3-methylcatechol (weak) [Nakazawa 1978]; 4-hydroxybenzoate [Nakazawa 1978]; AgCl [Nakazawa 1978]; anthranilate (competitive) [Nakazawa 1978]; benzoate [Nakazawa 1978]; gentisate (weak) [Nakazawa 1978]; HgCl2 [Nakazawa 1978]; PCMB [Nakazawa 1978]; Phthalate [Nakazawa 1978]; protocatechuate [Nakazawa 1978]; salicylate [Nakazawa 1978]; terephthalate (competitive) [Nakazawa 1978]
KM in Comamonas testosteroni: 0.0105 mM for 4,5-Dihydroxyphthalate [Nakazawa 1978]; 1.25 mM for 4-Hydroxyphthalate [Nakazawa 1978]
Specific activity in Comamonas testosteroni: 58.9 µmol/min/mg [Nakazawa 1978]
Subunits in Comamonas testosteroni: tetramer (4 * 38000, SDS-PAGE) [Nakazawa 1978]
Molecular weight in Comamonas testosteroni: 38000 Da (4 * 38000, SDS-PAGE) [Nakazawa 1978]; 150000 Da (gel filtration) [Nakazawa 1978]
pH optimum in Comamonas testosteroni: 7.5 [Nakazawa 1978]
pH stability in Comamonas testosteroni: 7.5 (27°C, 3.5 h, about 20% loss of activity) [Nakazawa 1978]
Thermal stability in Comamonas testosteroni: 27 °C (pH 7.5, 3.5 h, about 20% loss of activity) [Nakazawa 1978]
Stability in Comamonas testosteroni: no inactivation by dialysis against 0.2 mM of either EDTA or o-phenanthroline in 0.05 M Tris-acetate, pH 7.5, containing 0.2 mM dithiothreitol, at 4°C, overnight [Nakazawa 1978]
Storage in Comamonas testosteroni: 4°C, 0.05 M Tris-acetate, pH 7.5, 0.2 mM dithiothreitol, 50% loss of activity after 4 days [Nakazawa 1978]
Natural substrates and products in Pseudomonas fluorescens: 4,5-Dihydroxyphthalate -> ? (enzyme is involved in o-phthalate catabolism) [Pujar 1985]
Substrates and products in Pseudomonas fluorescens: 4,5-Dihydroxyphthalate -> 3,4-Dihydroxybenzoate + CO2 [Pujar 1985]
Inhibitors (-) in Pseudomonas fluorescens: 1,10-phenanthroline [Pujar 1985]; 5,5'-dithiobis(2-nitrobenzoate) [Pujar 1985]; Cd2+ [Pujar 1985]; Cu2+ [Pujar 1985]; Fe2+ [Pujar 1985]; NEM [Pujar 1985]; PCMB [Pujar 1985]; Zn2+ [Pujar 1985]
KM in Pseudomonas fluorescens: 0.0104 mM for 4,5-Dihydroxyphthalate [Pujar 1985]
Specific activity in Pseudomonas fluorescens: 4.8 µmol/min/mg [Pujar 1985]
Subunits in Pseudomonas fluorescens: hexamer (6 * 66000, SDS-PAGE) [Pujar 1985]
Molecular weight in Pseudomonas fluorescens: 66000 Da (6 * 66000, SDS-PAGE) [Pujar 1985]; 420000 Da (gel filtration) [Pujar 1985]
pH optimum in Pseudomonas fluorescens: 6.8 [Pujar 1985]
Natural substrates and products in Pseudomonas sp.: 4,5-Dihydroxyphthalate -> ? (enzyme is involved in o-phthalate catabolism) [Grifoll 1994]
Substrates and products in Pseudomonas sp.: 4,5-Dihydroxyphthalate -> 3,4-Dihydroxybenzoate + CO2 [Ribbons 1960, Grifoll 1994]
Inhibitors (-) in Pseudomonas sp.: ATP (slight) [Ribbons 1960]; CoA (slight) [Ribbons 1960]
Source tissue in Pseudomonas sp.: culture condition:fluorene-grown cell [Grifoll 1994]
pH optimum in Pseudomonas sp.: 6-6.7 [Ribbons 1960]
Stability in Pseudomonas sp.: dialysis against distilled water or phosphate buffer, 0.067 M, pH 5.9-8.5, at 0-3°C, results in no appreciable loss of activity. Dialysis for 3-4 days causes about 70% loss of activity [Ribbons 1960]
Purification in Pseudomonas sp.: partial [Ribbons 1960]
Natural substrates and products in Comamonas testosteroni NH1000: 4,5-Dihydroxyphthalate -> ? (induced by phthalate) [Nakazawa 1977]
Substrates and products in Comamonas testosteroni NH1000: 4,5-Dihydroxyphthalate -> 3,4-Dihydroxybenzoate + CO2 [Nakazawa 1978, Nakazawa 1977]; 4-Hydroxyphthalate -> 3-Hydroxybenzoate [Nakazawa 1978]
Natural substrates and products in Pseudomonas fluorescens PHK: 4,5-Dihydroxyphthalate -> ? (enzyme is involved in o-phthalate catabolism) [Pujar 1985]
Substrates and products in Pseudomonas fluorescens PHK: 4,5-Dihydroxyphthalate -> 3,4-Dihydroxybenzoate + CO2 [Pujar 1985]
Natural substrates and products in Pseudomonas sp. F274: 4,5-Dihydroxyphthalate -> ? (enzyme is involved in o-phthalate catabolism) [Grifoll 1994]
Substrates and products in Pseudomonas sp. F274: 4,5-Dihydroxyphthalate -> 3,4-Dihydroxybenzoate + CO2 [Grifoll 1994]
Natural substrates and products in Burkholderia cepacia / Burkholderia cepacia DBO1 / ATCC 29424 / Pseudomonas putida / Pseudomonas putida NMH102-2: 4,5-Dihydroxyphthalate -> 3,4-Dihydroxybenzoate + CO2 [Iwaki 2012]

Enzyme: EC 4.1.1.55: 4,5-dihydroxyphthalate decarboxylase.
Class: Lyases > Carbon-carbon lyases > Carboxy-lyases
Synonyms: Decarboxylase, 4,5-dihydroxyphthalate, DHP decarboxylase
KEGG pathways: Microbial metabolism in diverse environments; Polycyclic aromatic hydrocarbon degradation
Protein in Comamonas testosteroni: studied in [Taylor 1983, Nakazawa 1978]; strain NH1024, strain NH1021, strain NH1051, strain NH1027 [Nakazawa 1977]
Protein in Pseudomonas fluorescens: studied in [Pujar 1985]
Protein in Pseudomonas sp.: studied in [Ribbons 1960, Grifoll 1994]
Protein in Comamonas testosteroni NH1000: studied in [Nakazawa 1978, Nakazawa 1977]
Protein in Pseudomonas fluorescens PHK: studied in [Pujar 1985]
Protein in Pseudomonas sp. F274: studied in [Grifoll 1994]
Protein in Burkholderia cepacia / Burkholderia cepacia DBO1 / ATCC 29424 / Pseudomonas putida / Pseudomonas putida NMH102-2: studied in [Iwaki 2012]
Protein in no activity in Bacillus sp. / no activity in Bacillus sp. FO: studied in [Taylor 1983]

References:
[Pujar 1985] Pujar, B.G.; Ribbons, D.W. Phthalate metabolism in Pseudomonas fluorescens PHK: purification and properties of 4,5-dihydroxyphthalate decarboxylase (1985), Appl. Environ. Microbiol., 49, 374-376.
[Taylor 1983] Taylor, B.F.; Ribbons, D.W. Bacterial decarboxylation of o-phthalic acid (1983), Appl. Environ. Microbiol., 46, 1276-1281.
[Nakazawa 1978] Nakazawa, T.; Hayashi, E. Phthalate and 4-hydroxyphthalate metabolism in Pseudomonas testosteroni: purification and properties of 4,5-dihydroxyphthalate decarboxylase (1978), Appl. Environ. Microbiol., 36, 264-269.
[Ribbons 1960] Ribbons, D.W.; Evans, W.C. Oxidative metabolism of phthalic acid soil Pseudomonads (1960), Biochem. J., 76, 310-318.
[Nakazawa 1977] Nakazawa, T.; Hayashi, E. Phthalate metabolism in Pseudomonas testosteroni: accumulation of 4,5-dihydroxyphthalate by a mutant strain (1977), J. Bacteriol., 131, 42-48.
[Grifoll 1994] Grifoll, M.; Selifonov, S.A.; Chapman, P.J. Evidence for a novel pathway in the degradation of fluorene by Pseudomonas sp. strain F274 (1994), Appl. Environ. Microbiol., 60, 2438-2449.
[Iwaki 2012] Iwaki, H.; Nishimura, A.; Hasegawa, Y. Isolation and characterization of marine bacteria capable of utilizing phthalate (2012), World J. Microbiol. Biotechnol., 28, 1321-1325.